OptFlux repository model iSO783: Xenobiotics Biodegradation and Metabolism
Organism: Shewanella oneidensis MR-1
2 reactions and 2 genes.

- 4 Hydroxybenzoyl CoA + H2O <=> 4 Hydroxybenzoate + CoA + H in the cytosol. 4 hydroxybenzoyl CoA thioesterase (EC 3.1.2.23), encoded by SO1256.
- Acetyl CoA + Chloramphenicol <=> Chloramphenicol 3 acetate + CoA in the cytosol. chloramphenicol acetyltransferase (EC 2.3.1.28), encoded by SO4299.

Genes: SO1256, SO4299